Demerecviridae flap endonuclease
KEGG ortholog K27376
Symbol: D15
EC: 3.1.11.-, 3.1.11.3
